Reaction: H(+) (MNXM1) [side 1] + L-iditol (MNXM3633) [side 1] + ADP (MNXM40333) [side 1] + phosphate (MNXM9) [side 1] = L-iditol (MNXM3633) [side 2] + ATP (MNXM3) [side 1] + H2O (WATER) [side 1]
Mass and charge balanced. Transport between compartments.
Compounds:
- H(+) (MNXM1; mnx:PROTON), H, charge 1, SMILES [H+]
- L-iditol (MNXM3633; chebi:18202), C6H14O6, charge 0, SMILES OC[C@H](O)[C@@H](O)[C@H](O)[C@@H](O)CO
- ADP (MNXM40333; chebi:456216), C10H12N5O10P2, charge -3, SMILES NC1=NC=NC2=C1N=CN2[C@@H]1O[C@H](COP(=O)([O-])OP(=O)([O-])[O-])[C@@H](O)[C@H]1O
- phosphate (MNXM9; chebi:43474), HO4P, charge -2, SMILES [H]OP(=O)([O-])[O-]
- ATP (MNXM3; chebi:30616), C10H12N5O13P3, charge -4, SMILES NC1=NC=NC2=C1N=CN2[C@@H]1O[C@H](COP(=O)([O-])OP(=O)([O-])OP(=O)([O-])[O-])[C@@H](O)[C@H]1O
- H2O (WATER; mnx:WATER), H2O, charge 0, SMILES [H]O[H]

The same reaction in each source database:
- ModelSEED: H2O [inside] + ATP [inside] + L-Iditol [outside] = ADP [inside] + Phosphate [inside] + H+ [inside] + L-Iditol [inside]

Names: TRANS-RXNAVI-26732.ce.brachyexp.CPD-369_CPD-369

Source identifiers: ModelSEED rxn29751
MetaNetX MNXR178971
